7,8-dihydroneopterin triphosphate biosynthesis in Halorhodospira halophila (strain DSM 244 / SL1) (Ectothiorhodospira halophila (strain DSM 244 / SL1))

Class: Cofactor biosynthesis

Sub-pathway: 7,8-dihydroneopterin triphosphate from GTP
Step 1 of 1: GTP cyclohydrolase FolE2, gene folE2 (Hhal_1986), UniProt A1WYI8, EC 3.5.4.16
  GTP + H2O = 7,8-dihydroneopterin 3'-triphosphate + formate + H(+) [RHEA:17473]
  Function: Converts GTP to 7,8-dihydroneopterin triphosphate.
  Evidence for the pathway: by sequence model
